Malonyl-CoA biosynthesis in Nitrosospira multiformis (strain ATCC 25196 / NCIMB 11849 / C 71)

Class: Lipid metabolism

Sub-pathway: malonyl-CoA from acetyl-CoA
Step 1 of 1: Acetyl-coenzyme A carboxylase carboxyl transferase subunit alpha, gene accA (Nmul_A1810), UniProt Q2Y814, EC 2.1.3.15
  N(6)-carboxybiotinyl-L-lysyl-[protein] + acetyl-CoA = N(6)-biotinyl-L-lysyl-[protein] + malonyl-CoA [RHEA:54728]
  Location: Cytoplasm
  Evidence for the pathway: by sequence model
